Protein: RREB1 (ras responsive element binding protein 1)
Organism: Homo sapiens
Source: PhosphoSitePlus regulatory sites
Protein type: C2H2-type zinc finger protein; DNA-binding; Motility/polarity/chemotaxis; Nuclear receptor co-regulator; Transcription, coactivator/corepressor
UniProt: Q92766

Modified sites with a known effect (1):
- K60 acetylation: GRRNQETkEEKSSYN | function: acetylation | process: transcription, inhibited | note: wild-type pRREB1 and  pRREB1 K60Q (mimetic mutant) had little influence on the binding of the encoded proteins RREB1 with the AKT1 promoter, while the K60R mutant AKT1 expression was increased. | PMID 34419497
